FXN: pathway-derived functional interactions
Reactome functional interaction network. Organism: Homo sapiens.

FXN acts on [catalysis, same complex, shared input] ISCU, LYRM4, NFS1.
FXN acts on [catalysis, shared input] ACO2, ISCA1, ISCA2, LYRM7, SDHAF1, SDHAF3, SDHB, UQCRFS1.
FXN acts on and is acted on by [activation, catalysis, shared input] FDX1, FDX2.
FXN is acted on by [activation] HSCB, HSPA9.
FXN is acted on by [expression control] CTCF.